PNO1: innate immunity interactions
Curated in InnateDB. Organism: Homo sapiens.

EED interacts with PNO1 (physical association). anti bait coimmunoprecipitation, epithelial cell, prostate gland, PMID 24457600; affinity chromatography technology, PMID 24457600
RNF2 interacts with PNO1 (physical association). coimmunoprecipitation, epithelial cell, prostate gland, PMID 24457600; affinity chromatography technology, PMID 24457600